IMP biosynthesis via de novo pathway in Paraburkholderia xenovorans (strain LB400)

Class: Purine metabolism

Sub-pathway: 5-formamido-1-(5-phospho-D-ribosyl)imidazole-4-carboxamide from 5-amino-1-(5-phospho-D-ribosyl)imidazole-4-carboxamide (10-formyl THF route)
Step 1 of 1: Bifunctional purine biosynthesis protein PurH, gene purH (Bxeno_A3777), UniProt Q13UC4, EC 2.1.2.3, 3.5.4.10
  (6R)-10-formyltetrahydrofolate + 5-amino-1-(5-phospho-beta-D-ribosyl)imidazole-4-carboxamide = 5-formamido-1-(5-phospho-D-ribosyl)imidazole-4-carboxamide + (6S)-5,6,7,8-tetrahydrofolate [RHEA:22192]
  IMP + H2O = 5-formamido-1-(5-phospho-D-ribosyl)imidazole-4-carboxamide [RHEA:18445]
  Evidence for the pathway: by sequence model

Sub-pathway: IMP from 5-formamido-1-(5-phospho-D-ribosyl)imidazole-4-carboxamide
Step 1 of 1: Bifunctional purine biosynthesis protein PurH, gene purH (Bxeno_A3777), UniProt Q13UC4, EC 2.1.2.3, 3.5.4.10
  (6R)-10-formyltetrahydrofolate + 5-amino-1-(5-phospho-beta-D-ribosyl)imidazole-4-carboxamide = 5-formamido-1-(5-phospho-D-ribosyl)imidazole-4-carboxamide + (6S)-5,6,7,8-tetrahydrofolate [RHEA:22192]
  IMP + H2O = 5-formamido-1-(5-phospho-D-ribosyl)imidazole-4-carboxamide [RHEA:18445]
  Evidence for the pathway: by sequence model

Sub-pathway: N(2)-formyl-N(1)-(5-phospho-D-ribosyl)glycinamide from N(1)-(5-phospho-D-ribosyl)glycinamide (formate route)
Step 1 of 1: Formate-dependent phosphoribosylglycinamide formyltransferase, gene purT (Bxeno_A1144), UniProt Q142Q7, EC 6.3.1.21
  N(1)-(5-phospho-beta-D-ribosyl)glycinamide + formate + ATP => N(2)-formyl-N(1)-(5-phospho-beta-D-ribosyl)glycinamide + ADP + phosphate + H(+) [RHEA:24829]
  Function: Involved in the de novo purine biosynthesis. Catalyzes the transfer of formate to 5-phospho-ribosyl-glycinamide (GAR), producing 5-phospho-ribosyl-N-formylglycinamide (FGAR). Formate is provided by PurU via hydrolysis of 10-formyl-tetrahydrofolate.
  Evidence for the pathway: by sequence model

Sub-pathway: 5-amino-1-(5-phospho-D-ribosyl)imidazole from N(2)-formyl-N(1)-(5-phospho-D-ribosyl)glycinamide
Step 2 of 2: Phosphoribosylformylglycinamidine cyclo-ligase, gene purM (Bxeno_A0525), UniProt Q145C6, EC 6.3.3.1
  2-formamido-N(1)-(5-O-phospho-beta-D-ribosyl)acetamidine + ATP = 5-amino-1-(5-phospho-beta-D-ribosyl)imidazole + ADP + phosphate + H(+) [RHEA:23032]
  Location: Cytoplasm
  Evidence for the pathway: by sequence model
